Regulon: Cobalamin regulon
Organism: Pelodictyon luteolum DSM 273
Source: RegPrecise 3
Regulator type: RNA regulatory element
Size: 14 genes in 3 operons
Method: comparative genomics reconstruction; positions are relative to the first gene's start codon
Biological process: Cobalamin biosynthesis
Effector: Adenosylcobalamin
Regulator family: RF00174
Regulog: Cobalamin - Chlorobiales

Regulated operons:
- Plut_1145. Element: CCTGCAAATCTAGAC... at -247 (score 93.7). Genes: Plut_1145: Hypothetical protein.
- aldH. Element: CATTACCTTTGCAAT... at -313 (score 73.8). Genes: aldH (Plut_1144): Putative alcohole dehydrogenase.
- btuB7-bluB-cbiP-cobD-cbiB-pduO-btuC-btuD-PF01261-cobU-cobT-cobS. Element: TTGTTCTTTCAGCGT... at -487 (score 78.7). Genes: btuB7 (Plut_1142): Outer membrane vitamin B12 receptor BtuB; bluB (Plut_1141): Cob(II)yrinic acid a,c-diamide reductase; cbiP (Plut_1140): Cobyric acid synthase; cobD (Plut_1139): L-threonine 3-O-phosphate decarboxylase (EC 4.1.1.81); cbiB (Plut_1138): Adenosylcobinamide-phosphate synthase; pduO (Plut_1137): Cob(I)alamin adenosyltransferase PduO (EC 2.5.1.17); btuC (Plut_1136): Vitamin B12 ABC transporter, permease component BtuC; btuD (Plut_1135): Vitamin B12 ABC transporter, ATPase component BtuD; PF01261 (Plut_1134): Xylose isomerase domain protein TIM barrel; cobU (Plut_1133): Adenosylcobinamide-phosphate guanylyltransferase (EC 2.7.7.62); cobT (Plut_1132): Nicotinate-nucleotide--dimethylbenzimidazole phosphoribosyltransferase (EC 2.4.2.21); cobS (Plut_1131): Cobalamin-5-phosphate synthase CobS.
